# 3alpha,7alpha,12alpha-trihydroxy-5beta-cholanate:NADP+ 12-oxidoreductase
KEGG reaction R02793

Equation:
Cholic acid + NADP+ <=> 3alpha,7alpha-Dihydroxy-12-oxo-5beta-cholanate + NADPH + H+

Compounds:
- NADPH (C00005, C21H30N7O17P3)
- NADP+ (C00006, C21H29N7O17P3)
- H+ (C00080, H)
- Cholic acid (C00695, C24H40O5)
- 3alpha,7alpha-Dihydroxy-12-oxo-5beta-cholanate (C01292, C24H38O5)

Substrate-product pairs:
- NADPH / NADP+ (RC00001)
- Cholic acid / 3alpha,7alpha-Dihydroxy-12-oxo-5beta-cholanate (RC00127)

Enzymes:
- 12alpha-hydroxysteroid dehydrogenase (EC 1.1.1.176)

Cross-references:
- RHEA: 14132
